Reaction: butanoate (MNXM458) [side 1] = butanoate (MNXM458) [side 2]
Mass and charge balanced. Transport between compartments.
Compounds:
- butanoate (MNXM458; chebi:17968), C4H7O2, charge -1, SMILES CCCC(=O)[O-]

The same reaction in each source database:
- BiGG: Butyrate (n-C4:0) [cytosol] = Butyrate (n-C4:0) [extracellular]
- BiGG: Butyrate (n-C4:0) [periplasm] = Butyrate (n-C4:0) [extracellular]
- BiGG: Butyrate (n-C4:0) [model boundary] = Butyrate (n-C4:0) [extracellular]
- Rhea: butanoate(out) = butanoate(in)
- ModelSEED: Butyrate [inside] = Butyrate [outside]
- ModelSEED: Butyrate [outside] = Butyrate [inside]
- VMH: Butyrate [extracellular] => Butyrate [periplasm]
- VMH: Butyrate [extracellular] => Butyrate [cytosol]

Names: Butyrate transport (diffusion); Butyrate transport via diffusion (extracellular to periplasm); Butyrate (n-C4:0) exchange; BUTtex; Butyrate transport via diffusion; Butyrate_exchange; butyrate_transport; transport of butanoate (passive); BUTtr

Source identifiers: BiGG BUTt, BiGG BUTtex, BiGG EX_but_e, Rhea 45248, ModelSEED rxn08184, ModelSEED rxn11382, VMH BUTtex, VMH HMR_0155
MetaNetX MNXR96352
